RPS3 (Homo sapiens): relations recorded in Comparative Toxicogenomics Database
Gene-to-gene relations here were derived automatically, often by joining two papers through a shared chemical. They need not mean that one gene acts on the other.

RPS3 has its expression controlled by FGF2 [PMID 37664457]; INS [PMID 28628672].
RPS3 has its state changed by AQP7 [PMID 11972053, 32406909]; AQP9 [PMID 11972053, 19341753, 32406909]; AS3MT [PMID 28537708, 32406909]; CTSL [PMID 23968587, 32406909]; GSTO1 [PMID 16930657, 32406909]; OGA; PNP [PMID 12928150, 19248796, 32406909]; SLCO1B1 [PMID 16479312, 32406909].
RPS3 is affected by 17beta-estradiol [PMID 11179685]; 17beta-hydroxy-17-methylestra-4,9,11-trien-3-one [PMID 17220478]; 2,3,7,8-tetrachlorodibenzodioxine [PMID 11179685]; 3,3'-diindolylmethane [PMID 11179685]; 3-isobutyl-1-methyl-7H-xanthine [PMID 28628672]; 4,4'-sulfonyldiphenol [PMID 34186270]; Bisphenol B [PMID 34186270]; Delta(9)-tetrahydrocannabinol [PMID 29691375]; FR900359 [PMID 37730182]; acrolein [PMID 32699268]; all-trans-retinoic acid [PMID 23724009]; alpha-pinene [PMID 32699268]; antimycin A [PMID 33512557]; arsenite(3-) [PMID 32406909]; benzatropine [PMID 34122009]; benzo[a]pyrene [PMID 27901495]; bisphenol A [PMID 28628672, 32145629, 34186270, 37567409]; bisphenol F [PMID 28628672, 34186270]; caffeine [PMID 35688186]; cannabidiol [PMID 34122009]; chloropicrin [PMID 26352163]; clozapine [PMID 34122009]; copper(II) oxide [PMID 25470785]; copper(II) sulfate [PMID 19549813]; coumarin [PMID 35688186].
RPS3 is affected by cyclosporin A [PMID 20106945]; deguelin [PMID 33512557]; dexamethasone [PMID 28628672]; disodium selenite [PMID 18175754]; enzyme inhibitor [PMID 23301498]; fenpyroximate [PMID 33512557]; indometacin [PMID 28628672]; ivermectin [PMID 32959892]; lead(0) [PMID 28903495]; methylparaben [PMID 31745603]; ozone [PMID 32699268]; perfluorooctanoic acid [PMID 26879310]; picoxystrobin [PMID 33512557]; pyrimidifen [PMID 33512557]; ribonucleotide; rotenone [PMID 19013527, 33512557]; sodium arsenite [PMID 30528433]; tebufenpyrad [PMID 33512557]; temozolomide [PMID 31758290]; urethane [PMID 28818685]; volatile organic compound [PMID 32699268].
RPS3 is in a complex with G3BP1; NDRG1.